MNXR181657: aldehyde dehydrogenase [NAD(P)+]

Reaction: NADH + 2 H(+) + (5Z,7E,9E,14Z,17Z)-icosapentaenoate = levopimaradienal + NAD(+) + H2O
Mass and charge balanced.
EC numbers: 1.2.1.5 (aldehyde dehydrogenase [NAD(P)(+)])

The same reaction in each source database:
- ModelSEED rxn36338 (aldehyde dehydrogenase [NAD(P)+]; ALDEHYDE-DEHYDROGENASE-NADORNOP+-RXN.c.metaexp.5Z7E9E14Z17Z-EICOSAPENTAENOATE_CPD-8707_NAD_NADH; ALDH; aldehyde:NAD(P)+ oxidoreductase): H2O + NAD + levopimaradienal = NADH + 2 H+ + (5Z,7E,9E,14Z,17Z)-Eicosapentaenoate
